Compound: Fosfomycin calcium
KEGG compound C13964
Also called: Calcium phosphomycin

## Properties
  Formula: C3H5O4P. Ca
  Exact mass: 175.9551
  Mol weight: 176.1212

## Comment
  Same as: D07995

## Cross-references
  CAS: 26016-98-8
  PubChem: 854205
  ChEBI: 79400
  NIKKAJI: J308.372A
